Signalling routes of copper and hydrogen peroxide
Exogenously induced expression of ethylene biosynthesis, ethylene perception, phospholipase D, and Rboh-oxidase genes in broccoli seedlings. Małgorzata Jakubowicz, et al. J Exp Bot. 2010 Jul;61(12):3475-3491. PMC2905205, F1

A schematic representation of possible signalling routes of copper (A) and hydrogen peroxide (B) (the dotted line denotes a putative pathway; for details see the Introduction).

Automatic matches of the figure's words to Homo sapiens gene names (unchecked): PDK1, ABI1, ABI2, NPR1, GAPDH
